DAAM2 (dishevelled associated activator of morphogenesis 2)
Signalling relations curated in SPIKE. Organism: Homo sapiens.

Member of: DAAMs (family)